alpha-maltoheptaose (cpd40113) in ModelSEED biochemistry

formula C42H72O36, charge 0; SMILES OC[C@H]1O[C@H](O[C@H]2[C@H](O)[C@@H](O)[C@@H](O[C@H]3[C@H](O)[C@@H](O)[C@@H](O[C@H]4[C@H](O)[C@@H](O)[C@@H](O[C@H]5[C@H](O)[C@@H](O)[C@@H](O[C@H]6[C@H](O)[C@@H](O)[C@@H](O[C@H]7[C@H](O)[C@@H](O)[C@@H](O)O[C@@H]7CO)O[C@@H]6CO)O[C@@H]5CO)O[C@@H]4CO)O[C@@H]3CO)O[C@@H]2CO)[C@H](O)[C@@H](O)[C@@H]1O; InChIKey BNABBHGYYMZMOA-AHIHXIOASA-N

Synonyms: WURCS=2.0/1,7,6/[a2122h-1a_1-5]/1-1-1-1-1-1-1/a4-b1_b4-c1_c4-d1_d4-e1_e4-f1_f4-g1; alpha-D-Glc-(1->4)-alpha-D-Glc-(1->4)-alpha-D-Glc-(1->4)-alpha-D-Glc-(1->4)-alpha-D-Glc-(1->4)-alpha-D-Glc-(1->4)-alpha-D-Glc; alpha-D-Glcp-(1->4)-alpha-D-Glcp-(1->4)-alpha-D-Glcp-(1->4)-alpha-D-Glcp-(1->4)-alpha-D-Glcp-(1->4)-alpha-D-Glcp-(1->4)-alpha-D-Glcp; alpha-D-glucopyranosyl-(1->4)-alpha-D-glucopyranosyl-(1->4)-alpha-D-glucopyranosyl-(1->4)-alpha-D-glucopyranosyl-(1->4)-alpha-D-glucopyranosyl-(1->4)-alpha-D-glucopyranosyl-(1->4)-alpha-D-glucopyranose; alpha-D-glucosyl-(1->4)-alpha-D-glucosyl-(1->4)-alpha-D-glucosyl-(1->4)-alpha-D-glucosyl-(1->4)-alpha-D-glucosyl-(1->4)-alpha-D-glucosyl-(1->4)-alpha-D-glucose

ChEBI 61954

Formed in:
- Maltose + alpha-maltohexaose <=> beta-D-Glucose + alpha-maltoheptaose (rxn49899)
Consumed in:
- Phosphate + alpha-maltoheptaose <=> Glucose-1-phosphate + alpha-maltohexaose (rxn49906)